Reaction: UDP + 1-alpha-D-Galactopyranosyl-2-beta-D-fructofuranoside = UDP-alpha-D-galactose + keto-D-fructose
Not balanced or not checked.

The same reaction in each source database:
- SABIO-RK: UDP-D-galactose + D-Fructose = UDP + 1-alpha-D-Galactopyranosyl-2-beta-D-fructofuranoside

Names: sucrose synthase
EC numbers: 2.4.1.13 (sucrose synthase)
Source identifiers: SABIO-RK 13762
MetaNetX MNXR132313
